Organism: Homo sapiens
Source: Surfaceome, functional category of intercellular communication
Parent category: receptor

Members (806):
1. ACKR1, ACKR2, ACKR3, ACKR4, ADCYAP1R1, ADGRA1, ADGRA2, ADGRA3, ADGRB1, ADGRB2, ADGRB3, ADGRD1, ADGRD2, ADGRE1, ADGRE2, ADGRE3, ADGRE4P, ADGRE5, ADGRF1, ADGRF2P, ADGRF3, ADGRF4, ADGRF5, ADGRG1, ADGRG2, ADGRG3, ADGRG4, ADGRG5, ADGRG6, ADGRG7, ADGRL1, ADGRL2, ADGRL3, ADGRL4, ADGRV1, ADORA1, ADORA2A, ADORA2B, ADRA1A, ADRA1B, ADRA1D, ADRA2A, ADRA2B, ADRA2C, ADRB1, ADRB2, ADRB3, AGTR1, AGTR2, APLNR
2. AVPR1A, AVPR1B, AVPR2, BDKRB1, BDKRB2, BRS3, C3AR1, C5AR1, C5AR2, CALCR, CALCRL, CASR, CCKAR, CCKBR, CCR1, CCR10, CCR3, CCR4, CCR6, CCR7, CCR8, CCR9, CCRL2, CELSR1, CELSR2, CELSR3, CHRM1, CHRM2, CHRM3, CHRM4, CHRM5, CMKLR1, CMKLR2, CNR1, CNR2, CRHR1, CRHR2, CX3CR1, CXCR1, CXCR2, CXCR3, CXCR4, CXCR5, CXCR6, CYSLTR1, CYSLTR2, DRD1, DRD2, DRD3, DRD4
3. DRD5, EDNRA, EDNRB, F2R, F2RL1, F2RL2, F2RL3, FFAR1, FFAR2, FFAR3, FFAR4, FPR1, FPR2, FPR3, FSHR, FZD1, FZD10, FZD2, FZD3, FZD4, FZD5, FZD6, FZD7, FZD8, FZD9, GABBR1, GABBR2, GALR1, GALR2, GALR3, GHRHR, GHSR, GIPR, GLP1R, GLP2R, GNRHR, GNRHR2, GPBAR1, GPER1, GPR101, GPR107, GPR119, GPR12, GPR132, GPR139, GPR141, GPR142, GPR143, GPR146, GPR148
4. GPR15, GPR150, GPR151, GPR152, GPR153, GPR156, GPR157, GPR158, GPR161, GPR162, GPR17, GPR171, GPR173, GPR174, GPR176, GPR179, GPR18, GPR182, GPR183, GPR19, GPR20, GPR21, GPR22, GPR25, GPR26, GPR27, GPR3, GPR31, GPR32, GPR33, GPR34, GPR35, GPR37, GPR37L1, GPR39, GPR4, GPR42, GPR45, GPR50, GPR52, GPR55, GPR6, GPR61, GPR62, GPR63, GPR65, GPR68, GPR75, GPR78, GPR82
5. GPR83, GPR84, GPR85, GPR87, GPR88, GPRC5A, GPRC5B, GPRC5C, GPRC5D, GPRC6A, GRM1, GRM2, GRM3, GRM4, GRM5, GRM6, GRM7, GRM8, GRPR, HCAR1, HCAR2, HCAR3, HCRTR1, HCRTR2, HRH1, HRH2, HRH3, HRH4, HTR1A, HTR1B, HTR1D, HTR1E, HTR1F, HTR2A, HTR2B, HTR2C, HTR4, HTR5A, HTR6, HTR7, KISS1R, LGR4, LGR5, LGR6, LHCGR, LPAR1, LPAR2, LPAR3, LPAR4, LPAR5
6. LPAR6, LTB4R, LTB4R2, MAS1, MAS1L, MC1R, MC2R, MC3R, MC4R, MC5R, MCHR1, MCHR2, MLNR, MRGPRD, MRGPRE, MRGPRF, MRGPRG, MRGPRX1, MRGPRX2, MRGPRX3, MRGPRX4, MTNR1A, MTNR1B, NMBR, NMUR1, NMUR2, NPBWR1, NPBWR2, NPFFR1, NPFFR2, NPSR1, NPY1R, NPY2R, NPY4R, NPY5R, NPY6R, NTSR1, NTSR2, OPN1LW, OPN1MW, OPN1SW, OPN3, OPN4, OPN5, OPRD1, OPRK1, OPRL1, OPRM1, OR10A2, OR10A3
7. OR10A4, OR10A5, OR10A6, OR10A7, OR10AD1, OR10AG1, OR10C1, OR10D3, OR10D4P, OR10G2, OR10G3, OR10G4, OR10G6, OR10G7, OR10G8, OR10G9, OR10H1, OR10H2, OR10H3, OR10H4, OR10H5, OR10J1, OR10J3, OR10J4, OR10J5, OR10J6P, OR10K1, OR10K2, OR10P1, OR10Q1, OR10R2, OR10S1, OR10T2, OR10V1, OR10W1, OR10X1, OR10Z1, OR11A1, OR11G2, OR11H1, OR11H12, OR11H2, OR11H4, OR11H6, OR11H7, OR11L1, OR12D2, OR12D3, OR13A1, OR13C2
8. OR13C3, OR13C4, OR13C5, OR13C6P, OR13C8, OR13C9, OR13D1, OR13F1, OR13G1, OR13H1, OR13J1, OR14A16, OR14A2, OR14C36, OR14I1, OR14J1, OR14K1, OR14L1, OR1A1, OR1A2, OR1B1, OR1C1, OR1D2, OR1D4, OR1D5, OR1E1, OR1E2, OR1E3, OR1F1, OR1F12P, OR1F2P, OR1G1, OR1I1, OR1J1, OR1J2, OR1J4, OR1K1, OR1L1, OR1L3, OR1L4, OR1L6, OR1L8, OR1M1, OR1N1, OR1N2, OR1P1, OR1Q1, OR1S1, OR1S2, OR2A1
9. OR2A12, OR2A14, OR2A2, OR2A25, OR2A4, OR2A5, OR2A7, OR2AE1, OR2AG1, OR2AG2, OR2AJ1, OR2AK2, OR2AP1, OR2AT4, OR2B11, OR2B2, OR2B3, OR2B6, OR2B8, OR2C1, OR2C3, OR2D2, OR2D3, OR2F1, OR2F2, OR2G2, OR2G3, OR2G6, OR2H1, OR2H2, OR2I1, OR2J1, OR2J2, OR2J3, OR2K2, OR2L13, OR2L2, OR2L3, OR2L5, OR2L8, OR2M2, OR2M3, OR2M4, OR2M5, OR2M7, OR2S2, OR2T1, OR2T10, OR2T11, OR2T12
10. OR2T2, OR2T27, OR2T29, OR2T3, OR2T33, OR2T34, OR2T35, OR2T4, OR2T5, OR2T6, OR2T7, OR2T8, OR2V1, OR2V2, OR2W1, OR2W3, OR2W6P, OR2Y1, OR2Z1, OR3A1, OR3A2, OR3A3, OR3A4P, OR4A15, OR4A16, OR4A47, OR4A4P, OR4A5, OR4A8, OR4B1, OR4C11, OR4C12, OR4C13, OR4C15, OR4C16, OR4C3, OR4C45, OR4C46, OR4C5, OR4C6, OR4D1, OR4D10, OR4D11, OR4D2, OR4D5, OR4D6, OR4D9, OR4E1, OR4E2, OR4F15
11. OR4F17, OR4F21, OR4F3, OR4F4, OR4F5, OR4F6, OR4K1, OR4K13, OR4K14, OR4K15, OR4K17, OR4K2, OR4K3, OR4K5, OR4L1, OR4M1, OR4M2, OR4N2, OR4N4, OR4N5, OR4P4, OR4Q2, OR4Q3, OR4S1, OR4S2, OR4X1, OR4X2, OR51A2, OR51A4, OR51A7, OR51B2, OR51B4, OR51B5, OR51B6, OR51D1, OR51E1, OR51E2, OR51F1, OR51F2, OR51G1, OR51G2, OR51H1, OR51I1, OR51I2, OR51J1, OR51L1, OR51M1, OR51Q1, OR51S1, OR51T1
12. OR51V1, OR52A1, OR52A4P, OR52A5, OR52B2, OR52B4, OR52B6, OR52D1, OR52E1, OR52E2, OR52E4, OR52E5, OR52E6, OR52E8, OR52H1, OR52I1, OR52I2, OR52J3, OR52K1, OR52K2, OR52L1, OR52L2P, OR52M1, OR52N1, OR52N2, OR52N4, OR52N5, OR52P1, OR52R1, OR52W1, OR52Z1P, OR56A1, OR56A3, OR56A4, OR56A5, OR56B1, OR56B2, OR56B4, OR5A1, OR5A2, OR5AC1, OR5AC2, OR5AK2, OR5AL1, OR5AN1, OR5AP2, OR5AR1, OR5AS1, OR5AU1, OR5B12
13. OR5B17, OR5B2, OR5B21, OR5B3, OR5C1, OR5D13, OR5D14, OR5D16, OR5D18, OR5F1, OR5G3, OR5H1, OR5H14, OR5H15, OR5H2, OR5H6, OR5I1, OR5J2, OR5K1, OR5K2, OR5K3, OR5K4, OR5L1, OR5L2, OR5M1, OR5M10, OR5M11, OR5M3, OR5M8, OR5M9, OR5P2, OR5P3, OR5T1, OR5T2, OR5T3, OR5V1, OR5W2, OR6A2, OR6B1, OR6B2, OR6B3, OR6C1, OR6C2, OR6C3, OR6C4, OR6C6, OR6C65, OR6C68, OR6C70, OR6C74
14. OR6C75, OR6C76, OR6F1, OR6J1, OR6K2, OR6K3, OR6K6, OR6M1, OR6N1, OR6N2, OR6P1, OR6Q1, OR6S1, OR6T1, OR6V1, OR6X1, OR6Y1, OR7A10, OR7A17, OR7A2P, OR7A5, OR7C1, OR7C2, OR7D2, OR7D4, OR7E24, OR7G1, OR7G2, OR7G3, OR8A1, OR8B12, OR8B2, OR8B3, OR8B4, OR8B8, OR8D1, OR8D2, OR8D4, OR8G1, OR8G2P, OR8G3, OR8G5, OR8H1, OR8H2, OR8H3, OR8I2, OR8J1, OR8J2, OR8J3, OR8K1
15. OR8K3, OR8K5, OR8S1, OR8U1, OR8U3, OR8U8, OR8U9, OR9A1P, OR9A2, OR9A4, OR9G1, OR9G4, OR9G9, OR9I1, OR9K2, OR9Q1, OR9Q2, OXER1, OXGR1, OXTR, P2RY1, P2RY10, P2RY11, P2RY12, P2RY13, P2RY14, P2RY2, P2RY4, P2RY6, P2RY8, PRLHR, PROKR1, PROKR2, PTAFR, PTGDR, PTGDR2, PTGER1, PTGER2, PTGER3, PTGER4, PTGFR, PTGIR, PTH1R, PTH2R, QRFPR, RGR, RHO, RRH, RXFP1, RXFP2
16. RXFP3, RXFP4, S1PR1, S1PR2, S1PR3, S1PR4, S1PR5, SCTR, SLC52A1, SLC52A2, SLC52A3, SMO, SSTR1, SSTR2, SSTR3, SSTR4, SSTR5, SUCNR1, TAAR1, TAAR2, TAAR5, TAAR6, TAAR8, TAAR9, TACR1, TACR2, TACR3, TAS1R1, TAS1R2, TAS1R3, TAS2R1, TAS2R10, TAS2R14, TAS2R16, TAS2R19, TAS2R20, TAS2R3, TAS2R30, TAS2R38, TAS2R39, TAS2R4, TAS2R46, TAS2R7, TAS2R8, TAS2R9, TBXA2R, TRHR, TSHR, UTS2R, VIPR1
17. VIPR2, VN1R1, VN1R2, VN1R3, VN1R4, XCR1

Category: gpcr